Pathway figure: Treatment advances in neonatal neuroprotection and neurointensive care
Paper: Treatment advances in neonatal neuroprotection and neurointensive care. Michael V Johnston, et al. Lancet Neurol. ;10(4):372-382. PMC3757153, F2
Possible Homo sapiens genes, matched automatically to the figure's text: FAS, FADD, BID, APAF1, CAD, PARP1

Caption: Delayed cell death signalling pathways mediate the effects of hypoxia-ischaemia in the brain. The extrinsic pathway mirrors the cells’ external environment and begins when inflammatory cytokines (to the right of the figure at the cell surface) bind to and activate Fas-cell death receptors, whereas the intrinisic pathway is activated when signals released from within stressed mitochondria activate caspase and non-caspase-mediated-cell-death pathways within the nucleus. These two cell-death pathways activate common signalling networks within the mitochondria and the nucleus. Mitochondria exposed to caspase-induced stress can release cytochrome C through channels formed by the Bax and Bak proteins in the outer mitochondrial membrane (caspase-mediated cell death) or can release apoptosis inducing factor (AIF), which activates DNA fragmentation directly (non-caspase pathway). Cytochrome C can combine with Apaf1 and caspase 9 to form the apoptosome, which triggers activation of caspase 3. DNA breaks mediated by free radicals such as nitric oxide (NO·) and peroxynitrite activate poly-ADP-ribose polymerase 1 (PARP1), which consumes NAD+ and worsens the energy shortage for mitochondria (shown within the nucleus). Convergence of signalling for the extrinsic (Fas) and intrinsic cell-death pathways are responsible for the interaction between infection (endotoxin) and hypoxia-ischaemia that increases cell death. Vm=membrane potential. VSSC=voltage sensitive calcium channel. Fas=death receptor in tumour necrosis factor family. FADD=fas adaptor death domain protein. BclXL=antiapoptotic proteins in the Bcl2 family of proteins. Bax and Bak=proapoptotic proteins that form channels in outer mitochondrial membrane releasing cytochorome C to trigger apoptosis. tBid=truncated BH3-only proapoptotic protein. Apaf1=apoptotic protein activating factor 1. SMAC=antagonist of inhibitor of apoptosis. IAP=inhibitor of apoptosis. CAD=caspase activating DNAse. Cyt C=cytochrome C. nNOS=neuronal nitric oxide synthase. NO=nitric oxide. ROS=reactive oxygen species. PARP1=poly-ADP-ribose polymerase 1. PAR=poly-ADP ribose formed by ribosylation of DNA and proteins. GSH=glutathione, an antioxidant. AIF=apoptosis-inducing factor. Bid=BH3 interacting domain proapoptotic protein. NAD=nicotinamide adenine dinucleotide. FASL=Fas death receptor ligand.
